momordin I (Oleanolic Acid)
Homo sapiens, Comparative Toxicogenomics Database, MeSH C408362

Momordin I (Oleanolic Acid) results in decreased expression of protein:
- ICAM1, MMP9, VCAM1 (PMID 30654085)

Momordin I (Oleanolic Acid) results in increased expression of protein:
- CDH1 (PMID 30654085)

Momordin I (Oleanolic Acid) results in decreased activity of protein:
- REN (PMID 20460744)

Interactions in context:
- VEGFA protein inhibits the reaction [momordin I (Oleanolic Acid) results in increased expression of CDH1 protein] (PMID 30654085)
- VEGFA protein inhibits the reaction [momordin I (Oleanolic Acid) results in decreased expression of ICAM1 protein] (PMID 30654085)

Effects on cell and tissue processes:
- momordin I (Oleanolic Acid) results in decreased cell-abiotic substrate adhesion, in Hep G2 Cells (PMID 30654085)
- momordin I (Oleanolic Acid) inhibits the reaction [VEGFA protein results in increased wound healing, spreading of cells], in Hep G2 Cells (PMID 30654085)
- momordin I (Oleanolic Acid) results in decreased wound healing, spreading of cells, in Hep G2 Cells (PMID 30654085)
